Pathway figure: Tec kinase signaling
Paper: Ingenuity pathway analysis of human facet joint tissues: Insight into facet joint osteoarthritis. Chu Chen, et al. Exp Ther Med. 2020 Apr;19(4):2997-3008. PMC7086291, F3
Candidate Homo sapiens genes, from OCR of the figure and alias matching: SRC, TEC
Candidate Mus musculus genes, from OCR of the figure and alias matching: Src, Tec, pc, pk

Caption: Tec kinase signaling. A schematic network of Tec kinase signaling modified based on ingenuity pathway analysis software. Upregulated genes were labeled in red and downregulated genes were labeled in green. F-actin, filamentous actin; FAK, protein tyrosine kinase 2; FCεR1, high affinity immunoglobulin E receptor 1; GPCR, G-protein coupled receptor; IgE, immunoglobulin E; PAK, serine/threonine protein kinase PAK; PI3K, phosphatidylinositol-4,5-bisphosphate 3-kinase; PKC, protein kinase C family; SRC, SRC non-receptor tyrosine kinase family; Tec, tyrosine protein kinase Tec; WASP, WASP actin nucleation promoting factor; TCR, T-cell receptor; Ga, α subunit of heterotrimeric G protein; TEC kinase, Tyrosine-protein kinase; STAT, signal transducer and activator of transcription protein.
